N-acetylneuraminate degradation in Escherichia coli O7:K1 (strain IAI39 / ExPEC)

Class: Amino-sugar metabolism

Sub-pathway: D-fructose 6-phosphate from N-acetylneuraminate
Step 1 of 5: N-acetylneuraminate lyase, gene nanA (ECIAI39_3714), UniProt B7NKT6, EC 4.1.3.3
  aceneuramate = aldehydo-N-acetyl-D-mannosamine + pyruvate [RHEA:23296]
  Location: Cytoplasm
  Function: Catalyzes the reversible aldol cleavage of N-acetylneuraminic acid (sialic acid; Neu5Ac) to form pyruvate and N-acetylmannosamine (ManNAc) via a Schiff base intermediate.
  Evidence for the pathway: by sequence model
Step 2 of 5: N-acetylmannosamine kinase, gene nanK (ECIAI39_3711), UniProt B7NKT3, EC 2.7.1.60
  an N-acyl-D-mannosamine + ATP = an N-acyl-D-mannosamine 6-phosphate + ADP + H(+) [RHEA:23832]
  Evidence for the pathway: by sequence model
Step 3 of 5: N-acetylmannosamine-6-phosphate 2-epimerase, gene nanE (ECIAI39_3712), UniProt B7NKT4, EC 5.1.3.9
  an N-acyl-D-mannosamine 6-phosphate => an N-acyl-D-glucosamine 6-phosphate [RHEA:23932]
  aldehydo-N-acetyl-D-mannosamine 6-phosphate => N-acetyl-D-glucosamine 6-phosphate [RHEA:25257]
  Evidence for the pathway: by sequence model
Step 5 of 5: Glucosamine-6-phosphate deaminase, gene nagB (ECIAI39_0635), UniProt B7NMM9, EC 3.5.99.6
  alpha-D-glucosamine 6-phosphate + H2O = beta-D-fructose 6-phosphate + NH4(+) [RHEA:12172]
  Regulation: Allosterically activated by N-acetylglucosamine 6-phosphate (GlcNAc6P).
  Evidence for the pathway: by sequence model
